Relations of Homo sapiens RIPK2 in HumanCyc, through Pathway Commons
The pairs below are inferred automatically from reactions and complexes. Any citations are for those, not for the pair itself.

RIPK2 catalyses a step that follows the step catalysed by OGA [PMID 11788610].